Monoglucosyl-1,2 dianteisopentadecanoylglycerol (cpd15744) in ModelSEED biochemistry

formula C39H74O10, charge 0, mass 702.0

Formed in:
- UDP-glucose + 1,2-Dianteisopentadecanoyl-sn-glycerol <=> UDP + H+ + Monoglucosyl-1,2 dianteisopentadecanoylglycerol (rxn10287)
Consumed in:
- 0.01816 phosphatidylethanolamine ditetradecanoyl + 0.07327 phosphatidylethanolamine dihexadecanoyl + 0.02483 phosphatidylethanolamine dioctadecanoyl + 0.005699 Phosphatidylglycerol ditetradecanoyl + 0.02308 Phosphatidylglycerol dihexadecanoyl + 0.007846 Phosphatidylglycerol dioctadecanoyl + 0.05369 Diisoheptadecanoylphosphatidylethanolamine + 0.1262 Dianteisoheptadecanoylphosphatidylethanolamine + 0.008684 Diisotetradecanoylphosphatidylethanolamine + 0.1459 Diisopentadecanoylphosphatidylethanolamine + 0.2473 Dianteisopentadecanoylphosphatidylethanolamine + 0.0341 Diisohexadecanoylphosphatidylethanolamine + 0.008709 Triglucosyl-1,2 dipalmitoylglycerol + 0.002095 Triglucosyl-1,2 dimyristoylglycerol + 0.003029 Triglucosyl-1,2 distearoylglycerol + 0.006468 Triglucosyl-1,2 diisoheptadecanoylglycerol + 0.0152 Triglucosyl-1,2 dianteisoheptadecanoylglycerol + 0.001002 Triglucosyl-1,2 diisotetradecanoylglycerol + 0.0171 Triglucosyl-1,2 diisopentadecanoylglycerol + 0.02897 Triglucosyl-1,2 dianteisopentadecanoylglycerol + 0.004053 Triglucosyl-1,2 diisohexadecanoylglycerol + 0.01694 Diisoheptadecanoylphosphatidylglycerol + 0.03982 Dianteisoheptadecanoylphosphatidylglycerol + 0.002726 Diisotetradecanoylphosphatidylglycerol + 0.04589 Diisopentadecanoylphosphatidylglycerol + 0.07776 Dianteisopentadecanoylphosphatidylglycerol + 0.01074 Diisohexadecanoylphosphatidylglycerol + 0.01447 Diglucosyl-1,2 dipalmitoylglycerol + 0.003517 Diglucosyl-1,2 dimyristoylglycerol + 0.004989 Diglucosyl-1,2 distearoylglycerol + 0.0107 Diglucosyl-1,2 diisoheptadecanoylglycerol + 0.02515 Diglucosyl-1,2 dianteisoheptadecanoylglycerol + 0.001682 Diglucosyl-1,2 diisotetradecanoylglycerol + 0.02855 Diglucosyl-1,2 diisopentadecanoylglycerol + 0.04838 Diglucosyl-1,2 dianteisopentadecanoylglycerol + 0.006735 Diglucosyl-1,2 diisohexadecanoylglycerol + 0.01119 Monoglucosyl-1,2 dipalmitoylglycerol + 0.00276 Monoglucosyl-1,2 dimyristoylglycerol + 0.003807 Monoglucosyl-1,2 distearoylglycerol + 0.008216 Monoglucosyl-1,2 diisoheptadecanoylglycerol + 0.01931 Monoglucosyl-1,2 dianteisoheptadecanoylglycerol + 0.00132 Monoglucosyl-1,2 diisotetradecanoylglycerol + 0.02224 Monoglucosyl-1,2 diisopentadecanoylglycerol + 0.03768 Monoglucosyl-1,2 dianteisopentadecanoylglycerol + 0.005208 Monoglucosyl-1,2 diisohexadecanoylglycerol + 0.002845 Palmitoyllysylphophatidylglycerol + 0.0006934 Myristoyllysylphophatidylglycerol + 0.0009777 Stearoyllysylphophatidylglycerol + 0.0021 Isoheptadecanoyllysylphophatidylglycerol + 0.004935 Anteisoheptadecanoyllysylphophatidylglycerol + 0.0003316 Isotetradecanoyllysylphophatidylglycerol + 0.005621 Isopentadecanoyllysylphophatidylglycerol + 0.009523 Anteisopentadecanoyllysylphophatidylglycerol + 0.001324 Isohexadecanoyllysylphophatidylglycerol + 0.0005977 Palmitoylcardiolipin (B. subtilis) + 0.0001484 Myristoylcardiolipin (B. subtilis) + 0.0002022 Stearoylcardiolipin (B. subtilis) + 0.0004375 Isoheptadecanoylcardiolipin (B. subtilis) + 0.001028 Anteisoheptadecanoylcardiolipin (B. subtilis) + 0.001192 Isopentadecanoylcardiolipin (B. subtilis) + 0.002019 Anteisopentadecanoylcardiolipin (B. subtilis) + 0.0002781 Isohexadecanoylcardiolipin (B. subtilis) <=> Lipid composition of B. subtilis (rxn10201)
- UDP-glucose + Monoglucosyl-1,2 dianteisopentadecanoylglycerol <=> UDP + H+ + Diglucosyl-1,2 dianteisopentadecanoylglycerol (rxn10278)
- 0.0115188 Phosphatidylglycerol ditetradecanoyl + 0.0466491 Phosphatidylglycerol dihexadecanoyl + 0.0158583 Phosphatidylglycerol dioctadecanoyl + 0.0176025 Triglucosyl-1,2 dipalmitoylglycerol + 0.00423439 Triglucosyl-1,2 dimyristoylglycerol + 0.00612218 Triglucosyl-1,2 distearoylglycerol + 0.0130731 Triglucosyl-1,2 diisoheptadecanoylglycerol + 0.0307221 Triglucosyl-1,2 dianteisoheptadecanoylglycerol + 0.00202523 Triglucosyl-1,2 diisotetradecanoylglycerol + 0.0345623 Triglucosyl-1,2 diisopentadecanoylglycerol + 0.0585539 Triglucosyl-1,2 dianteisopentadecanoylglycerol + 0.00819188 Triglucosyl-1,2 diisohexadecanoylglycerol + 0.0342389 Diisoheptadecanoylphosphatidylglycerol + 0.0804838 Dianteisoheptadecanoylphosphatidylglycerol + 0.00550976 Diisotetradecanoylphosphatidylglycerol + 0.0927524 Diisopentadecanoylphosphatidylglycerol + 0.157168 Dianteisopentadecanoylphosphatidylglycerol + 0.0217076 Diisohexadecanoylphosphatidylglycerol + 0.0292466 Diglucosyl-1,2 dipalmitoylglycerol + 0.00710852 Diglucosyl-1,2 dimyristoylglycerol + 0.0100837 Diglucosyl-1,2 distearoylglycerol + 0.0216267 Diglucosyl-1,2 diisoheptadecanoylglycerol + 0.0508329 Diglucosyl-1,2 dianteisoheptadecanoylglycerol + 0.00339964 Diglucosyl-1,2 diisotetradecanoylglycerol + 0.057705 Diglucosyl-1,2 diisopentadecanoylglycerol + 0.0977851 Diglucosyl-1,2 dianteisopentadecanoylglycerol + 0.0136127 Diglucosyl-1,2 diisohexadecanoylglycerol + 0.0226171 Monoglucosyl-1,2 dipalmitoylglycerol + 0.00557848 Monoglucosyl-1,2 dimyristoylglycerol + 0.00769467 Monoglucosyl-1,2 distearoylglycerol + 0.0166061 Monoglucosyl-1,2 diisoheptadecanoylglycerol + 0.0390292 Monoglucosyl-1,2 dianteisoheptadecanoylglycerol + 0.00266797 Monoglucosyl-1,2 diisotetradecanoylglycerol + 0.0449513 Monoglucosyl-1,2 diisopentadecanoylglycerol + 0.0761584 Monoglucosyl-1,2 dianteisopentadecanoylglycerol + 0.0105264 Monoglucosyl-1,2 diisohexadecanoylglycerol + 0.00575028 Palmitoyllysylphophatidylglycerol + 0.00140149 Myristoyllysylphophatidylglycerol + 0.00197612 Stearoyllysylphophatidylglycerol + 0.0042445 Isoheptadecanoyllysylphophatidylglycerol + 0.00997457 Anteisoheptadecanoyllysylphophatidylglycerol + 0.000670226 Isotetradecanoyllysylphophatidylglycerol + 0.0113611 Isopentadecanoyllysylphophatidylglycerol + 0.0192478 Anteisopentadecanoyllysylphophatidylglycerol + 0.00267606 Isohexadecanoyllysylphophatidylglycerol + 0.00120806 Palmitoylcardiolipin (B. subtilis) + 0.000299945 Myristoylcardiolipin (B. subtilis) + 0.000408685 Stearoylcardiolipin (B. subtilis) + 0.00088427 Isoheptadecanoylcardiolipin (B. subtilis) + 0.00207778 Anteisoheptadecanoylcardiolipin (B. subtilis) + 0.00240926 Isopentadecanoylcardiolipin (B. subtilis) + 0.00408078 Anteisopentadecanoylcardiolipin (B. subtilis) + 0.000562093 Isohexadecanoylcardiolipin (B. subtilis) <=> Lipid composition of B. subtilis (rxn13568)